Network diagram comprising genes and functional processes associated with regulated AS events in the CNS
Functional coordination of alternative splicing in the mammalian central nervous system. Matthew Fagnani, et al. Genome Biol. 2007;8(6):R108-R108. PMC2394768, F4

Network diagram comprising genes and functional processes associated with regulated AS events in the CNS. Experimental evidence supporting interactions, pathway and functional relationships among genes with microarray detected central nervous system (CNS) specific alternative splicing (AS) events was retrieved from the literature and from the Online Predicted Human Interaction Database [45], and used to construct a network diagram using the Osprey program [46]. Yellow nodes denote cytoskeletal pathways/genes, green nodes denote vesicle-mediated transport pathways/genes, red nodes denote signaling pathways/genes, and blue nodes denote CNS functions. Red edges denote protein-protein interactions, black edges denote gene-pathway associations, blue edges denote gene-CNS function associations, and gray edges denote pathway-pathway or pathway-CNS function associations. Pathways and CNS functions are in bold letters. Gene names are the NCBI Entrez Gene standard gene symbols.

Automatic matches of the figure's words to Homo sapiens gene names (unchecked): RHO, SYNE1, OPA1, GH2, PACSIN2, MYO6, MAPKAPK3
